EC 2.4.2.4: thymidine phosphorylase (BRENDA) (part 12 of 13)
Reaction: thymidine + phosphate = thymine + 2-deoxy-alpha-D-ribose 1-phosphate
Function in Escherichia coli: metabolism (the enzyme participates in the thymidine salvage pathway maintaining the thymidine pool in the cell) [Panova 2008b]; metabolism (thymidine phosphorylase (TP) is the key enzyme of the pyrimidine salvage pathway, which speedup the conversion of thymidine and 2'-deoxyuridine to their respective bases and 2-deoxy-D-ribose 1-phosphate) [Zaman 2019a]; evolution (the amino acid sequence of thymidine phosphorylase (TP) is extremely conserved. For instance, human TP shares 39% sequence identity with Escherichia coli TP) [Bera 2016]; metabolism (the intracellular catabolism of thymidine mediated via TP produces 2DDR-1P as a metabolic biproduct, which is subsequently converted to 2DDR by the nonenzymatic dephosphorylation. This 2DDR is then secreted from the cells to exhibit the angiogenic effects. Both TP and 2DDR directly stimulate the endothelial cell migration through the activation of focal adhesion kinase (FAK) and the formation of focal adhesions) [Bera 2016]; physiological function (thymidine phosphorylase (TP), an enzyme involved in pyrimidine salvage pathway, is identical to platelet-derived endothelial cell growth factor (PD-ECGF) and gliostatin. TP activity is also shown to augment the levels of hypoxia-inducible factor (HIF)-1alpha during in vitro hypoxia in RT112 cells. Eventually, TP acts in concert with HIF-1a to induce VEGF secretion. Additionally, TP and VEGF are coexpressed in various human cancers and display a cooperative role in neovascularization. TP dramatically reduces the apoptotic index in various cancer cells) [Bera 2016]
Source tissue in Escherichia coli: commercial preparation [Khan 2009, Marak 2011, Serra 2011, Taha 2016, Javaid 2017, Uddin 2018, Iftikhar 2018, Shahzad 2019, Zaman 2019a]
Subunits in Escherichia coli: dimer (two identical subunits, SDS-PAGE) [Schwartz 1978]; dimer (2 * 46000) [Cook 1987]; dimer (three-dimensional structure, 2 identical subunits, each subunit is composed of a small alpha-helical domain and a large alpha/beta domain) [Walter 1990]; dual substrate enzyme with two domains [Rick 1999]; dimer [Focher 2001]; homodimer (2 * 90000) [Bronckaers 2009b]; each subunit contains a large mixed alpha-helical and beta-sheet domain, separated from a smaller alpha-helical domain by a large cleft. The active site consists of the thymine-binding site in the alpha-domain and the phosphate-binding site across the cleft in the a/b domain [Bronckaers 2009b]; three-dimensional enzyme structure by molecular dynamic simulation [Panova 2008b]; x * 43000, SDS-PAGE [Xiong 2014]; homodimer (2 * 90000, SDS-PAGE) [Bera 2016]
Molecular weight in Escherichia coli: 90000 Da (gel filtration) [Schwartz 1978]; 46000 Da (2 * 46000) [Cook 1987]; 98000 Da [Cook 1987]; 90000 Da [Focher 2001]; 90000 Da (2 * 90000) [Bronckaers 2009b]; 43000 Da (x * 43000, SDS-PAGE) [Xiong 2014]
pH optimum in Escherichia coli: 6.3 [Schwartz 1978]; 7.1 (assay at) [Schwartz 1978]; 6.5 [Panova 2007]; 6.5 (assay at) [Panova 2008b]; 7.4 (assay at) [Taha 2016, Uddin 2018, Shahzad 2019, Zaman 2019a, Taha 2020]; 7 (assay at) [Iftikhar 2018]
pH range in Escherichia coli: 6.1-6.8 [Panova 2007]
Temperature optimum in Escherichia coli: 37 °C (assay at) [Schwartz 1978, Panova 2008b]; 25 °C (assay at) [Taha 2016, Uddin 2018, Shahzad 2019, Zaman 2019a, Taha 2020]; 30 °C (assay at) [Javaid 2017, Iftikhar 2018]
Thermal stability in Escherichia coli: phosphate or pentose 1-phosphate ester substrates stabilize against heat inactivation [Krenitsky 1982]; 53 °C (77% loss of activity after 10 min, phosphate or 2'-deoxyribose-1-phosphate stabilize) [Krenitsky 1982]; 55 °C (99% loss of activity after 10 min, phosphate or 2'-deoxyribose-1-phosphate stabilize) [Krenitsky 1982]
Stability in Escherichia coli: stability depends on protein concentration [Schwartz 1978]; crystals are stable to X-rays at room temperature for at least 5 days [Cook 1987]; phosphate or pentose 1-phosphate ester substrates stabilize against heat inactivation [Krenitsky 1982]
Storage in Escherichia coli: -20°C, 10 mM Tris-HCl, pH 7.3, stable for several months [Schwartz 1978]; 4°C, gradual loss of activity [Schwartz 1978]
Crystal structure in Escherichia coli: hanging drop vapor diffusion method [Cook 1987]; analysis of crystal structure of recombinant Escherichia coli TP in complex with 2'-fluoro-3'-azido-2',3'-dideoxyuridine (N3FddU) and 3'-azidothymidine (AZT) at 1.50 A and 1.52 A resolutions, respectively. Analysis of the free enzyme crystal structure at 2.8 A resolution [Bera 2016]
Cloning in Escherichia coli: co-expressed with uridine phosphorylase in Escherichia coli BL21(DE3) cells [Xiong 2014]
Purification in Escherichia coli: 133fold [Voytek 1975]; native enzyme [Bronckaers 2009b]
Application in Escherichia coli: synthesis (immobilization of enzyme on solid support with the aim to have a stable and recyclable biocatalyst for nucleoside synthesis. Immobilization by ionic adsorption on amine-functionalized agarose and Sepabeads results in more than 85% activity recovery. Cross-linking with aldehyde dextran, MW20 kDa, decreases the percentage of expressed activity after immobilization by about 25%, but results in up to 6fold and 3fold higher stability than the soluble enzyme and the non-cross-linked counterpart, respectively, at pH 10 and 37°C. The preparation can be successfully used for the one-pot synthesis of 5-fluoro-2'-deoxyuridine starting from 2'-deoxyuridine or thymidine and 5-fluorouracil. In both cases, the reaction proceeds at the same rate leading to 62% conversion in 1 h) [Serra 2011]; synthesis (construction of Escherichia coli expression vector pDEOA and use of lactose instead of IPTG to induce expression. The use of lactose at concentrations above 0.5 mmol/l has an induction effect similar to that of IPTG but results in a longer initial induction time and better cell growth. The thymidine phosphorylase induced by lactose is very stable at 50°C. Intact pDEOA cells induced by lactose can be used as a source of thymidine phosphorylase. Under standard reaction conditions, several deoxynucleosides are effectively produced from thymidine) [Ding 2011]
Names used in Escherichia coli: Tpase [Mendieta 2004, Liekens 2006]; PD-ECGF [Pomeisl 2008a, Pomeisl 2007]; platelet-derived endotherial cell growth factor [Pomeisl 2008a]; platelet-derived endothelial cell growth factor [Pomeisl 2007]; dthdpase [Javaid 2015, Javaid 2017]; ppnP [Iftikhar 2018, Zaman 2019a, Taha 2020]; pyrimidine/purine nucleoside phosphorylase [Iftikhar 2018, Zaman 2019a, Taha 2020]

Protein in Rattus norvegicus: studied in [Zimmerman 1964a, Zimmerman 1964b, Veres 1988, Votruba 2005, Bronckaers 2009b]; Sprague-Dawley rats [Kocalka 2010]
Natural substrates and products in Rattus norvegicus: thymine + 2-deoxy-D-ribose 1-phosphate -> thymidine + phosphate (enzyme also catalyzes the nucleoside deoxyribosyltransferase reaction with pyrimidine deoxyribonucleosides, ec2.4.2.6) [Zimmerman 1964b]; thymidine + phosphate -> thymine + 2-deoxy-alpha-D-ribose 1-phosphate [Kocalka 2010]; thymidine + phosphate <=> thymine + 2-deoxy-alpha-D-ribose 1-phosphate [Bronckaers 2009b]
Substrates and products in Rattus norvegicus: the enzyme in some tissues also catalyzes deoxyribonucleosyltransferase reaction of the type catalyzed by EC 2.4.2.6: 2-deoxy-D-ribosyl-base1 + base2 = 2-deoxy-D-ribosyl-base2 + base1 [Zimmerman 1964a, Zimmerman 1964b]; thymidine + phosphate <=> thymine + 2-deoxy-D-ribose 1-phosphate [Zimmerman 1964a]; uridine + phosphate -> uracil + ribose 1-phosphate [Zimmerman 1964a]; thymidine + phosphate -> thymine + 2-deoxy-D-ribose 1-phosphate [Zimmerman 1964b, Veres 1988]; 2'-deoxythymidine + phosphate -> thymine + 2-deoxy-D-ribose 1-phosphate [Votruba 2005]
Activators (+) in Rattus norvegicus: Urea (stimulates at low concentration, inhibits at high concentration, 4 M) [Zimmerman 1964b]
Inhibitors (-) in Rattus norvegicus: 2',3'-Dideoxy-5-ethyluridine (9% inhibition at 10 mM) [Veres 1988]; 3'-Azido-2',3'-dideoxy-5-ethyluridine (16% inhibition at 10 mM) [Veres 1988]; 3'-Azido-2',3'-dideoxy-5-methyluridine (6% inhibition at 10 mM) [Veres 1988]; 3'-Bromo-2',3'-dideoxy-5-ethyluridine (9% inhibition at 5 mM) [Veres 1988]; 3'-Chloro-2',3'-dideoxy-5-ethyluridine (26% inhibition at 10 mM) [Veres 1988]; 3'-Chloro-2',3'-dideoxy-5-methyluridine (18% inhibition at 10 mM) [Veres 1988]; Arabinofuranosyl-5-ethyluracil (10% inhibition at 10 mM) [Veres 1988]; (R)-1-[2-(phosphonomethoxy)propyl]thymine [Votruba 2005]; (R)-1-[3-fluoro-2-(phosphonomethoxy)-propyl]thymine [Votruba 2005]; (R)-1-[3-hydroxy-2-(phosphonomethoxy)propyl]thymine [Votruba 2005]; (S)-1-[2-(phosphonomethoxy)propyl]thymine [Votruba 2005]; (S)-1-[3-fluoro-2-(phosphonomethoxy)-propyl]thymine [Votruba 2005]; (S)-1-[3-hydroxy-2-(phosphonomethoxy)propyl]thymine [Votruba 2005]; 1-[2-(phosphono-methoxy)ethyl]thymine [Votruba 2005]; 1-[2-deoxy-3,5-O-[phenyl(phosphono)methylidene]-b-L-erythro-pentofuranosyl]-5-methylpyrimidine-2,4(1H,3H)-dione (53% inhibition at 0.01 mM; 96% inhibition at 0.01 mM) [Kocalka 2010]; 1-[3,5-O-(2-bromo-1-phosphonoethylidene)-2-deoxy-b-L-erythro-pentofuranosyl]-5-methylpyrimidine-2,4(1H,3H)-dione (74% inhibition at 0.01 mM; 80% inhibition at 0.01 mM) [Kocalka 2010]; [2-[(3S)-3-(5-methyl-2,4-dioxo-3,4-dihydropyrimidin-1(2H)-yl)pyrrolidin-1-yl]-2-oxoethyl]phosphonic acid (41% inhibition at 0.01 mM) [Kocalka 2010]; [5-[2-(5-methyl-2,4-dioxo-3,4-dihydropyrimidin-1(2H)-yl)ethoxy]pentyl]phosphonic acid (86% inhibition at 0.01 mM) [Kocalka 2010]; [6-[2-(5-methyl-2,4-dioxo-3,4-dihydropyrimidin-1(2H)-yl)ethoxy]hexyl]phosphonic acid (79% inhibition at 0.01 mM) [Kocalka 2010]; [[(2R,4R)-2-(hydroxymethyl)-4-(5-methyl-2,4-dioxo-3,4-dihydropyrimidin-1(2H)-yl)pyrrolidin-1-yl]methyl]phosphonic acid (83% inhibition at 0.01 mM) [Kocalka 2010]; [[(2R,4S)-2-(hydroxymethyl)-4-(5-methyl-2,4-dioxo-3,4-dihydropyrimidin-1(2H)-yl)pyrrolidin-1-yl]carbonyl]phosphonic acid (98% inhibition at 0.01 mM) [Kocalka 2010]; [[(2R,4S)-2-(hydroxymethyl)-4-(5-methyl-2,4-dioxo-3,4-dihydropyrimidin-1(2H)-yl)pyrrolidin-1-yl]methyl]phosphonic acid (complete inhibition at 0.01 mM) [Kocalka 2010]; [[(2S,4S)-2-hydroxy-4-(5-methyl-2,4-dioxo-3,4-dihydropyrimidin-1(2H)-yl)pyrrolidin-1-yl]carbonothioyl]phosphonic acid (complete inhibition at 0.01 mM) [Kocalka 2010]; [[(2S,4S)-2-hydroxy-4-(5-methyl-2,4-dioxo-3,4-dihydropyrimidin-1(2H)-yl)pyrrolidin-1-yl]carbonyl]phosphonic acid (complete inhibition at 0.01 mM) [Kocalka 2010]
Inhibitors (-) in Rattus norvegicus: [[(3R,4R)-3-hydroxy-4-(5-methyl-2,4-dioxo-3,4-dihydropyrimidin-1(2H)-yl)pyrrolidin-1-yl]carbonyl]phosphonic acid (96% inhibition at 0.01 mM) [Kocalka 2010]; [[(3R,4R)-3-hydroxy-4-(5-methyl-2,4-dioxo-3,4-dihydropyrimidin-1(2H)-yl)pyrrolidin-1-yl]methyl]phosphonic acid (99% inhibition at 0.01 mM) [Kocalka 2010]; [[(3S)-3-(5-methyl-2,4-dioxo-3,4-dihydropyrimidin-1(2H)-yl)pyrrolidin-1-yl]carbonothioyl]phosphonic acid (91% inhibition at 0.01 mM) [Kocalka 2010]; [[(3S)-3-(5-methyl-2,4-dioxo-3,4-dihydropyrimidin-1(2H)-yl)pyrrolidin-1-yl]carbonyl]phosphonic acid (97% inhibition at 0.01 mM) [Kocalka 2010]; [[(3S)-3-(5-methyl-2,4-dioxo-3,4-dihydropyrimidin-1(2H)-yl)pyrrolidin-1-yl]methyl]phosphonic acid (71% inhibition at 0.01 mM) [Kocalka 2010]; [[2-(5-methyl-2,4-dioxo-3,4-dihydropyrimidin-1(2H)-yl)-1-(prop-2-en-1-yloxy)ethoxy]methyl]phosphonic acid (90% inhibition at 0.01 mM) [Kocalka 2010]; [[2-(5-methyl-2,4-dioxo-3,4-dihydropyrimidin-1(2H)-yl)-1-phenoxyethoxy]methyl]phosphonic acid (99% inhibition at 0.01 mM) [Kocalka 2010]; [[2-(5-methyl-2,4-dioxo-3,4-dihydropyrimidin-1(2H)-yl)ethoxy](phenyl)methyl]phosphonic acid (91% inhibition at 0.01 mM) [Kocalka 2010]
Ki in Rattus norvegicus: 0.00022 mM for (R)-1-[3-fluoro-2-(phosphonomethoxy)-propyl]thymine (enzyme from SD-lymphoma, pH 6.4, 37°C, substrate: 2'-deoxythymidine) [Votruba 2005]; 0.00034 mM for (R)-1-[3-fluoro-2-(phosphonomethoxy)-propyl]thymine (enzyme from SD-lymphoma, pH 6.4, 37°C, substrate: phosphate) [Votruba 2005]; 0.00037 mM for (R)-1-[3-hydroxy-2-(phosphonomethoxy)propyl]thymine (enzyme from SD-lymphoma, pH 6.4, 37°C, substrate: 2'-deoxythymidine) [Votruba 2005]; 0.0004 mM for (S)-1-[3-fluoro-2-(phosphonomethoxy)-propyl]thymine (enzyme from SD-lymphoma, pH 6.4, 37°C, substrate: 2'-deoxythymidine) [Votruba 2005]; 0.00064 mM for (S)-1-[3-fluoro-2-(phosphonomethoxy)-propyl]thymine (enzyme from SD-lymphoma, pH 6.4, 37°C, substrate: phosphate) [Votruba 2005]; 0.00068 mM for (S)-1-[2-(phosphonomethoxy)propyl]thymine (enzyme from SD-lymphoma, pH 6.4, 37°C, substrate: 2'-deoxythymidine) [Votruba 2005]; 0.00078 mM for (R)-1-[3-hydroxy-2-(phosphonomethoxy)propyl]thymine (enzyme from SD-lymphoma, pH 6.4, 37°C, substrate: phosphate) [Votruba 2005]; 0.00093 mM for (S)-1-[3-hydroxy-2-(phosphonomethoxy)propyl]thymine (enzyme from SD-lymphoma, pH 6.4, 37°C, substrate: 2'-deoxythymidine) [Votruba 2005]; 0.001 mM for (S)-1-[2-(phosphonomethoxy)propyl]thymine (enzyme from SD-lymphoma, pH 6.4, 37°C, substrate: phosphate) [Votruba 2005]; 0.0013 mM for (S)-1-[3-hydroxy-2-(phosphonomethoxy)propyl]thymine (enzyme from SD-lymphoma, pH 6.4, 37°C, substrate: phosphate) [Votruba 2005]; 0.00146 mM for 1-[2-(phosphono-methoxy)ethyl]thymine (enzyme from SD-lymphoma, pH 6.4, 37°C, substrate: 2'-deoxythymidine) [Votruba 2005]; 0.00173 mM for 1-[2-(phosphono-methoxy)ethyl]thymine (enzyme from SD-lymphoma, pH 6.4, 37°C, substrate: phosphate) [Votruba 2005]; 0.0019 mM for (R)-1-[2-(phosphonomethoxy)propyl]thymine (enzyme from SD-lymphoma, pH 6.4, 37°C, substrate: 2'-deoxythymidine) [Votruba 2005]; 0.00232 mM for (R)-1-[3-hydroxy-2-(phosphonomethoxy)propyl]thymine (enzyme from liver, pH 6.4, 37°C, substrate: 2'-deoxythymidine) [Votruba 2005]; 0.00255 mM for (R)-1-[3-fluoro-2-(phosphonomethoxy)-propyl]thymine (enzyme from liver, pH 6.4, 37°C, substrate: 2'-deoxythymidine) [Votruba 2005]; 0.0027 mM for (R)-1-[3-hydroxy-2-(phosphonomethoxy)propyl]thymine (enzyme from liver, pH 6.4, 37°C, substrate: phosphate) [Votruba 2005]; 0.00344 mM for (R)-1-[3-fluoro-2-(phosphonomethoxy)-propyl]thymine (enzyme from liver, pH 6.4, 37°C, substrate: phosphate) [Votruba 2005]; 0.00396 mM for (R)-1-[2-(phosphonomethoxy)propyl]thymine (enzyme from SD-lymphoma, pH 6.4, 37°C, substrate: phosphate) [Votruba 2005]
IC50 in Rattus norvegicus: 0.000011 mM for [[(2S,4S)-2-hydroxy-4-(5-methyl-2,4-dioxo-3,4-dihydropyrimidin-1(2H)-yl)pyrrolidin-1-yl]carbonyl]phosphonic acid (pH 6.7) [Kocalka 2010]; 0.000015 mM for [[(2S,4S)-2-hydroxy-4-(5-methyl-2,4-dioxo-3,4-dihydropyrimidin-1(2H)-yl)pyrrolidin-1-yl]carbonothioyl]phosphonic acid (pH 6.7) [Kocalka 2010]; 0.000045 mM for [[(2R,4S)-2-(hydroxymethyl)-4-(5-methyl-2,4-dioxo-3,4-dihydropyrimidin-1(2H)-yl)pyrrolidin-1-yl]carbonyl]phosphonic acid (pH 6.7) [Kocalka 2010]; 0.000045 mM for [[(3R,4R)-3-hydroxy-4-(5-methyl-2,4-dioxo-3,4-dihydropyrimidin-1(2H)-yl)pyrrolidin-1-yl]methyl]phosphonic acid (pH 6.7) [Kocalka 2010]; 0.00019 mM for [[(3S)-3-(5-methyl-2,4-dioxo-3,4-dihydropyrimidin-1(2H)-yl)pyrrolidin-1-yl]carbonothioyl]phosphonic acid (pH 6.7) [Kocalka 2010]; 0.00022 mM for [[(3R,4R)-3-hydroxy-4-(5-methyl-2,4-dioxo-3,4-dihydropyrimidin-1(2H)-yl)pyrrolidin-1-yl]carbonyl]phosphonic acid (pH 6.7) [Kocalka 2010]; 0.00025 mM for [[(2R,4S)-2-(hydroxymethyl)-4-(5-methyl-2,4-dioxo-3,4-dihydropyrimidin-1(2H)-yl)pyrrolidin-1-yl]methyl]phosphonic acid (pH 6.7) [Kocalka 2010]; 0.0003 mM for [[2-(5-methyl-2,4-dioxo-3,4-dihydropyrimidin-1(2H)-yl)-1-(prop-2-en-1-yloxy)ethoxy]methyl]phosphonic acid (about, pH 6.7) [Kocalka 2010]; 0.00035 mM for [[(3S)-3-(5-methyl-2,4-dioxo-3,4-dihydropyrimidin-1(2H)-yl)pyrrolidin-1-yl]carbonyl]phosphonic acid (pH 6.7) [Kocalka 2010]; 0.00075 mM for [[2-(5-methyl-2,4-dioxo-3,4-dihydropyrimidin-1(2H)-yl)-1-phenoxyethoxy]methyl]phosphonic acid (pH 6.7) [Kocalka 2010]
KM in Rattus norvegicus: 0.0832 mM for thymine (pH 6.7) [Kocalka 2010]
Specific activity in Rattus norvegicus: 18 µmol/min/mg [Zimmerman 1964b]
Function in Rattus norvegicus: physiological function (the enzyme promotes the survival and neurite outgrowth of cortical neurons) [Bronckaers 2009b]
Source tissue in Rattus norvegicus: kidney [Zimmerman 1964a]; liver (normal tissue) [Zimmerman 1964a]; overview tumor cells [Zimmerman 1964a]; Novikoff hepatoma cell [Zimmerman 1964a]; liver [Zimmerman 1964b, Votruba 2005]; intestinal mucosa [Veres 1988]; lymphoma cell [Votruba 2005]; T-cell lymphoma cell [Kocalka 2010]; neuron (cortical) [Bronckaers 2009b]
Subunits in Rattus norvegicus: homodimer (2 * 110000, about) [Bronckaers 2009b]
Molecular weight in Rattus norvegicus: 110000 Da (2 * 110000, about) [Bronckaers 2009b]
pH optimum in Rattus norvegicus: 6 (around) [Zimmerman 1964a]; 7.4 (assay at) [Zimmerman 1964a]; 6.7 (assay at) [Kocalka 2010]
pH stability in Rattus norvegicus: 6 (maximal stability) [Zimmerman 1964b]
Purification in Rattus norvegicus: partial [Votruba 2005]
Names used in Rattus norvegicus: PD-ECGF [Votruba 2005]

Protein in Mus musculus: studied in [Iltzsch 1985, el Kouni 1993, Bronckaers 2009b, Li 2014]; Tymp (Q99N42) [Sakurai 2008, Oh 2019, Roytenberg 2024]; C57Bl6/J mice [Lopez 2009]
Reaction and mechanism in Mus musculus: thymidine + phosphate = thymine + 2-deoxy-alpha-D-ribose 1-phosphate (rapid equilibrium random bi-bi mechanism with an enzyme-phosphate-thymine dead-end complex) [Iltzsch 1985]; thymidine + phosphate = thymine + 2-deoxy-alpha-D-ribose 1-phosphate (sequential random bi-bi mechanism) [Oh 2019]
Natural substrates and products in Mus musculus: thymidine + phosphate <=> thymine + 2-deoxy-alpha-D-ribose 1-phosphate [Lopez 2009, Bronckaers 2009b, Oh 2019]; thymidine + phosphate -> thymine + 2-deoxy-alpha-D-ribose 1-phosphate [Li 2014, Roytenberg 2024]
Substrates and products in Mus musculus: the enzyme in some tissues also catalyzes deoxyribonucleosyltransferase reaction of the type catalyzed by EC 2.4.2.6: 2-deoxy-D-ribosyl-base1 + base2 = 2-deoxy-D-ribosyl-base2 + base1 [Iltzsch 1985]; thymidine + phosphate <=> thymine + 2-deoxy-D-ribose 1-phosphate [Iltzsch 1985]; thymidine + phosphate -> thymine + 2-deoxy-D-ribose 1-phosphate [el Kouni 1993]; thymine + 2-deoxy-alpha-D-ribose 1-phosphate <=> thymidine + phosphate [Oh 2019]
Activators (+) in Mus musculus: paclitaxel (the expression of thymidine phosphorylase mRNA is up-regulated by the administration of paclitaxel (20 mg/kg)) [Sakurai 2008]
Inhibitors (-) in Mus musculus: 2-deoxy-D-ribose (product inhibition) [Iltzsch 1985]; thymine (product inhibition; substrate inhibition) [Iltzsch 1985]; 5-amino-6-chlorouracil [Bronckaers 2009b]; 5-chloro-6-[1-(2-iminopyrrolidinyl)methyl] uracil [Bronckaers 2009b]; 6-amino-5-bromouracil [Bronckaers 2009b]; 6-aminothymine [Bronckaers 2009b]; 2-deoxy-alpha-D-ribose 1-phosphate (dRib-1-P is a competitive product inhibitor of the forward reaction, in the reverse reaction, dRib-1-P enhances the binding of thymine) [Oh 2019]; thymine (thymine is a product activator, but becomes a competitive inhibitor at concentrations eight times higher than its Km) [Oh 2019]
Ki in Mus musculus: inhibition kinetics [Oh 2019]
KM in Mus musculus: 0.019 mM for phosphate [Iltzsch 1985]; 0.141 mM for thymine [Iltzsch 1985]; 0.945 mM for thymidine [Iltzsch 1985]
Specific activity in Mus musculus: no activities in other tissues than liver from TP-/-UP-/- mice [Lopez 2009]; 0.00002 µmol/min/mg (wild-type mouse muscle) [Lopez 2009]; 0.000205 µmol/min/mg (wild-type mouse heart) [Lopez 2009]; 0.000243 µmol/min/mg (TP-/-UP-/- mouse liver) [Lopez 2009]; 0.000285 µmol/min/mg (wild-type mouse spleen) [Lopez 2009]; 0.00067 µmol/min/mg (wild-type mouse kidney) [Lopez 2009]; 0.000862 µmol/min/mg (wild-type mouse lung) [Lopez 2009]; 0.00136 µmol/min/mg (wild-type mouse brain) [Lopez 2009]; 0.0014 µmol/min/mg (wild-type mouse liver) [Lopez 2009]; 0.00946 µmol/min/mg (wild-type mouse small intestine) [Lopez 2009]
Function in Mus musculus: malfunction (collagen-, collagen-related peptide-, adenosine diphosphate-and/or thrombin-induced platelet aggregation are significantly attenuated in enzyme deficient platelets. Tymp deficiency also significantly decreases agonist-induced P-select in expression) [Li 2014]; physiological function (the enzyme participates in platelet signaling and promotes thrombosis by platelet activation) [Li 2014]; physiological function (the enzyme mediates SARS-CoV-2 spike protein-induced thrombosis) [Roytenberg 2024]
Expression in Mus musculus: up-regulated (SARS-CoV-2 spike protein upregulates the enzyme expression) [Roytenberg 2024]
Source tissue in Mus musculus: liver [Iltzsch 1985, el Kouni 1993, Lopez 2009]; gastric cancer cell [Sakurai 2008]; brain [Lopez 2009, Bronckaers 2009b]; heart [Lopez 2009]; kidney [Lopez 2009]; lung [Lopez 2009]; muscle [Lopez 2009]; small intestine [Lopez 2009]; spleen [Lopez 2009]; blood platelet [Li 2014, Roytenberg 2024]; alveolar cell [Roytenberg 2024]; bronchial epithelial cell [Roytenberg 2024]
Variants in Mus musculus: generation of thymidine phosphorylase, TP, and uridine phosphorylase, UP, EC 2.4.2.3, double knockout mice, TP-/-UP-/- by insertion mutagenesis, which show severe TP deficiency, increased thymidine and deoxyuridine levels in tissues and elevated mitochondrial deoxythymidine triphosphate. As consequences of the nucleotide pool imbalances, brains of mutant mice developed partial depletion of mtDNA, deficiencies of respiratory chain complexes and encephalopathy, accounting for the pathogenesis of mitochondrial neurogastrointestinal encephalopathy, overview. Mitochondria respiratory chain deficiency in the brain of TP-/-UP-/- mice, overview [Lopez 2009]; generation of double knockout mutant mice, TP-/-UP-/-, lacking thymidine phosphorylase and uridine phosphorylase activities, the mutant plasma thymidine levels are 5fold higher than in wild-type, but no alterations in mtDNA or pathological changes in the muscles occur in the knockout mice. Only in the brain, mitochondrial DNA depletion, respiratory chain defects and histological alterations, brain-specific phenotype, overview [Bronckaers 2009b]
Subunits in Mus musculus: homodimer (2 * 110000) [Bronckaers 2009b]; x * 50000, SDS-PAGE [Li 2014, Roytenberg 2024]
Molecular weight in Mus musculus: 110000 Da (2 * 110000) [Bronckaers 2009b]; 50000 Da (x * 50000, SDS-PAGE) [Li 2014]
Application in Mus musculus: medicine (enzyme inhibition is a therapeutic strategy for COVID-19-associated thrombosis) [Roytenberg 2024]
Names used in Mus musculus: ThdPase [Sakurai 2008]; TYMP [Li 2014, Roytenberg 2024]; platelet-derived endothelial cell growth factor [Roytenberg 2024]

References:
[Zimmerman 1964a] Zimmerman, M.; Seidenberg, J. Deoxyribosyl transfer. I. Thymidine phosphorylase and nucleoside deoxyribosyltransferase in normal and malignant tissues (1964), J. Biol. Chem., 239, 2618-2621.
[Schwartz 1978] Schwartz, M. Thymidine phosphorylase from Escherichia coli (1978), Methods Enzymol., 51, 442-445.
[Zimmerman 1964b] Zimmerman, M. Deoxyribosyl transfer. II. Nucleoside:pyrimidine deoxyribosyltransferase activity of three partially purified thymidine phosphorylases (1964), J. Biol. Chem., 239, 2622-2627.
[Cook 1987] Cook, W.J.; Koszalka, G.W.; Hall, W.W.; Burns, C.L.; Ealick, S.E. Crystallization and preliminary x-ray investigation of thymidine phosphorylase from Escherichia coli (1987), J. Biol. Chem., 262, 3788-3789.
[Walter 1990] Walter, M.R.; Cook, W.J.; Cole, L.B.; Short, S.A.; Koszalka, G.W.; Krenitsky, T.A.; Ealick, S.E. Three-dimensional structure of thymidine phosphorylase from Escherichia coli at 2.8 A resolution (1990), J. Biol. Chem., 265, 14016-14022.
[Iltzsch 1985] Iltzsch, M.H.; El Kouni, M.H.; Cha, S. Kinetic studies of thymidine phosphorylase from mouse liver (1985), Biochemistry, 24, 6799-6807.
[Krenitsky 1982] Krenitsky, T.A.; Tuttle, J.V. Correlation of substrate-stabilization patterns with proposed mechanisms for three nucleoside phosphorylases (1982), Biochim. Biophys. Acta, 703, 247-249.
[Voytek 1975] Voytek, P. Purification of thymidine phosphorylase from Escherichia coli and its photoinactivation in the presence of thymine, thymidine, and some halogenated analogs (1975), J. Biol. Chem., 250, 3660-3665.
[el Kouni 1993] el Kouni, M.H.; el Kouni, M.M.; Naguib, F.N. Differences in activities and substrate specificity of human and murine pyrimidine nucleoside phosphorylases: implications for chemotherapy with 5-fluoropyrimidines (1993), Cancer Res., 53, 3687-3693.
[Veres 1988] Veres, Z.; Neszmelyi, A.; Szabolcs, A.; Denes, G. Inhibition of uridine phosphorylase by pyrimidine nucleoside analogs and consideration of substrate binding to the enzyme based on solution conformation as seen by NMR spectroscopy (1988), Eur. J. Biochem., 178, 173-181.
[Rick 1999] Rick, S.W.; Abashkin, Y.G.; Hilderbrandt, R.L.; Burt, S.K. Computational studies of the domain movement and the catalytic mechanism of thymidine phosphorylase (1999), Proteins, 37, 242-252.
[Focher 2001] Focher, F.; Spadari, S. Thymidine phosphorylase: a two-face janus in anticancer chemotherapy (2001), Curr. Cancer Drug Targets, 1, 141-153.
[Votruba 2005] Votruba, I.; Pomeisl, K.; Tloust'ova, E.; Holy, A.; Otova, B. Inhibition of thymidine phosphorylase (PD-ECGF) from SD-lymphoma by phosphonomethoxyalkyl thymines (2005), Biochem. Pharmacol., 69, 1517-1521.
[Mendieta 2004] Mendieta, J.; Martin-Santamaria, S.; Priego, E.M.; Balzarini, J.; Camarasa, M.J.; Perez-Perez, M.J.; Gago, F. Role of histidine-85 in the catalytic mechanism of thymidine phosphorylase as assessed by targeted molecular dynamics simulations and quantum mechanical calculations (2004), Biochemistry, 43, 405-414.
[Panova 2007] Panova, N.G.; Alexeev, C.S.; Kuzmichov, A.S.; Shcheveleva, E.V.; Gavryushov, S.A.; Polyakov, K.M.; Kritzyn, A.M.; Mikhailov, S.N.; Esipov, R.S.; Miroshnikov, A.I. Substrate specificity of Escherichia coli thymidine phosphorylase (2007), Biochemistry, 72, 21-28.
[Liekens 2006] Liekens, S.; Balzarini, J.; Hernandez, A.I.; De Clercq, E.; Priego, E.M.; Camarasa, M.J.; Perez-Perez, M.J. Thymidine phosphorylase is noncompetitively inhibited by 5-O-trityl-inosine (KIN59) and related compounds (2006), Nucleosides Nucleotides Nucleic Acids, 25, 975-980.
[Sakurai 2008] Sakurai, Y.; Yoshida, I.; Kamoshida, S.; Inaba, K.; Isogaki, J.; Komori, Y.; Uyama, I.; Tsutsumi, Y. Changes of gene expression of thymidine phosphorylase, thymidylate synthase, dihydropyrimidine dehydrogenase after the administration of 5-deoxy-5-fluorouridine, paclitaxel and its combination in human gastric cancer xenografts (2008), Anticancer Res., 28, 1593-1602.
[Pomeisl 2008a] Pomeisl, K.; Holy, A.; Votruba, I.; Pohl, R. Syntheses of N3-substituted thymine acyclic nucleoside phosphonates and a comparison of their inhibitory effect towards thymidine phosphorylase (2008), Bioorg. Med. Chem. Lett., 18, 1364-1367.
[Pomeisl 2007] Pomeisl, K.; Votruba, I.; Holy, A.; Pohl, R. Syntheses of pyrimidine acyclic nucleoside phosphonates as potent inhibitors of thymidine phosphorylase (PD-ECGF) from SD-lymphoma (2007), Nucleosides Nucleotides Nucleic Acids, 26, 1025-1028.
[Kocalka 2010] Kocalka, P.; Rejman, D.; Vanek, V.; Rinnova, M.; Tomeckova, I.; Kralikova, S.; Petrova, M.; Pav, O.; Pohl, R.; Budesinsky, M.; Liboska, R.; Tocik, Z.; Panova, N.; Votruba, I.; Rosenberg, I. Structural diversity of nucleoside phosphonic acids as a key factor in the discovery of potent inhibitors of rat T-cell lymphoma thymidine phosphorylase (2010), Bioorg. Med. Chem. Lett., 20, 862-865.
[Khan 2009] Khan, K.M.; Ambreen, N.; Hussain, S.; Perveen, S.; Choudhary, M.I. Schiff bases of 3-formylchromone as thymidine phosphorylase inhibitors (2009), Bioorg. Med. Chem., 17, 2983-2988.
[Lopez 2009] Lopez, L.C.; Akman, H.O.; Garcia-Cazorla, A.; Dorado, B.; Marti, R.; Nishino, I.; Tadesse, S.; Pizzorno, G.; Shungu, D.; Bonilla, E.; Tanji, K.; Hirano, M. Unbalanced deoxynucleotide pools cause mitochondrial DNA instability in thymidine phosphorylase-deficient mice (2009), Hum. Mol. Genet., 18, 714-722.
[Bronckaers 2009b] Bronckaers, A.; Gago, F.; Balzarini, J.; Liekens, S. The dual role of thymidine phosphorylase in cancer development and chemotherapy (2009), Med. Res. Rev., 29, 903-953.
[Panova 2008b] Panova, N.; Alexeev, C.; Polyakov, K.; Gavryushov, S.; Kritzyn, A.; Mikhailov, S. Substrate specificity of thymidine phosphorylase of E. coli: role of hydroxyl groups (2008), Nucleosides Nucleotides Nucleic Acids, 27, 1211-1214.
[Marak 2011] Marak, D.; Otmar, M.; Votruba, I.; Dracinsky, M.; Krecmerova, M. 8-Aza-7,9-dideazaxanthine acyclic nucleoside phosphonate inhibitors of thymidine phosphorylase (2011), Bioorg. Med. Chem. Lett., 21, 652-654.
[Serra 2011] Serra, I.; Serra, C.D.; Rocchietti, S.; Ubiali, D.; Terreni, M. Stabilization of thymidine phosphorylase from Escherichia coli by immobilization and post immobilization techniques (2011), Enzyme Microb. Technol., 49, 52-58.
[Ding 2011] Ding, Q.; Ou, L.; Wei, D.; Wei, X. Optimum induction of recombinant thymidine phosphorylase and its application (2011), Nucleosides Nucleotides Nucleic Acids, 30, 360-368.
[Javaid 2015] Javaid, S.; Saad, S.M.; Perveen, S.; Khan, K.M.; Choudhary, M.I. 2-Arylquinazolin-4(3H)-ones: A novel class of thymidine phosphorylase inhibitors (2015), Bioorg. Chem., 63, 142-151.
[Li 2014] Li, W.; Gigante, A.; Perez-Perez, M.J.; Yue, H.; Hirano, M.; McIntyre, T.M.; Silverstein, R.L. Thymidine phosphorylase participates in platelet signaling and promotes thrombosis (2014), Circ. Res., 115, 997-1006.
[Xiong 2014] Xiong, S.; Wang, Y.; Wang, X.; Wang, J.; Li, J.; Zhang, G.; Zhang, R.; Xie, L.; Wang, H. Enzymatic synthesis of 2-deoxyuridine by whole cell catalyst co-expressing uridine phosphorylase and thymidine phosphorylase through auto-induction system (2014), J. Biosci. Bioeng., 118, 723-727.
[Taha 2016] Taha, M.; Ismail, N.H.; Imran, S.; Rahim, F.; Wadood, A.; Al Muqarrabun, L.M.; Khan, K.M.; Ghufran, M.; Ali, M. In silico binding analysis and SAR elucidations of newly designed benzopyrazine analogs as potent inhibitors of thymidine phosphorylase (2016), Bioorg. Chem., 68, 80-89 .
[Javaid 2017] Javaid, S.; Ishtiaq, M.; Shaikh, M.; Hameed, A.; Choudhary, M.I. Thymidine esters as substrate analogue inhibitors of angiogenic enzyme thymidine phosphorylase in vitro (2017), Bioorg. Chem., 70, 44-56 .
[Uddin 2018] Uddin, I.; Taha, M.; Rahim, F.; Wadood, A. Synthesis and molecular docking study of piperazine derivatives as potent inhibitor of thymidine phosphorylase (2018), Bioorg. Chem., 78, 324-331 .
[Iftikhar 2018] Iftikhar, F.; Yaqoob, F.; Tabassum, N.; Jan, M.S.; Sadiq, A.; Tahir, S.; Batool, T.; Niaz, B.; Ansari, F.L.; Choudhary, M.I.; Rashid, U. Design, synthesis, in-vitro thymidine phosphorylase inhibition, in-vivo antiangiogenic and in-silico studies of C-6 substituted dihydropyrimidines (2018), Bioorg. Chem., 80, 99-111 .
[Shahzad 2019] Shahzad, S.A.; Yar, M.; Khan, Z.A.; Shahzadi, L.; Naqvi, S.A.R.; Mahmood, A.; Ullah, S.; Shaikh, A.J.; Sherazi, T.A.; Bale, A.T.; Kukulowicz, J.; Bajda, M. Identification of 1,2,4-triazoles as new thymidine phosphorylase inhibitors future anti-tumor drugs (2019), Bioorg. Chem., 85, 209-220 .
[Zaman 2019a] Zaman, K.; Rahim, F.; Taha, M.; Wadood, A.; Adnan Ali Shah, S.; Gollapalli, M.; Ullah, F.; Ahmed, A. Synthesis, thymidine phosphorylase, angiogenic inhibition and molecular docking study of isoquinoline derivatives (2019), Bioorg. Chem., 89, 102999 .
[Taha 2020] Taha, M.; Aldhamin, E.A.J.; Almandil, N.B.; Anouar, E.H.; Uddin, N.; Alomari, M.; Rahim, F.; Adalat, B.; Ibrahim, M.; Nawaz, F.; Iqbal, N.; Alghanem, B.; Altolayyan, A.; Khan, K.M. Synthesis of indole based acetohydrazide analogs Their in vitro and in silico thymidine phosphorylase studies (2020), Bioorg. Chem., 98, 103745 .
[Bera 2016] Bera, H.; Chigurupati, S. Recent discovery of non-nucleobase thymidine phosphorylase inhibitors targeting cancer (2016), Eur. J. Med. Chem., 124, 992-1003 .
[Oh 2019] Oh, T.; El Kouni, M.H. Kinetics mechanism and regulation of native human hepatic thymidine phosphorylase (2019), Int. J. Biochem. Cell Biol., 110, 122-129 .
[Roytenberg 2024] Roytenberg, R.; Yue, H.; DeHart, A.; Kim, E.; Bai, F.; Kim, Y.; Denning, K.; Kwei, A.; Zhang, Q.; Liu, J.; Zheng, X.L.; Li, W. Thymidine phosphorylase mediates SARS-CoV-2 spike protein enhanced thrombosis in K18-hACE2TG mice (2024), Thromb. Res., 244, 109195.